Reaction: L-glutamate(1-) (CHEBI:29985) + ammonium (CHEBI:28938) + ATP(4-) (CHEBI:30616) => L-glutamine zwitterion (CHEBI:58359) + ADP(3-) (CHEBI:456216) + hydron (CHEBI:15378) + hydrogenphosphate (CHEBI:43474)

Mechanism proposal 1 (rating 3 of 3): The reaction mechanism can be described as a series of loop and side-chain movements. ATP binds within the top of the bifunnel, its terminal phosphate group binding adjacent to an Mn ion. The binding of ATP results in loop movements. Glutamate enters the cavity and binds with its carboxylate group binding adjacent to a Mn ion or a Mg ion as these are interchangeable and do not affect the reaction mechanism and here the reaction is with Mg. Ammonium also enters the active site and is deprotonated by the side chain of Asp-50 to produce ammonia. The gamma-phosphate of ATP is transferred to the carboxylate of glutamate, thereby forming the intermediate. The two positively charged metal ions and Arg-339 and Arg-368 participate in phosphoryl transfer by polarizing the gamma-phosphate group of ATP making the phosphorus more positive. Ammonia attacks the N-carbon of the glutamyl phosphate intermediate, thereby releasing the phosphate group. The phosphate can deprotonate glutamine and the flap opens and glutamine is released.
Step 1. Asp50 deprotonates the ammonium ion to produce ammonia. This activates ammonia.
Step 2. Substrate nucleophilically attacks Phosphorus on ATP resulting in the γ-phosphate being transferred to glutamate. This activates glutamate by increasing its electerophilicity.
Step 3. Ammonia nucleophilically attacks the δ‐carbon of γ‐glutamyl phosphate.
Step 4. Phosphate deprotonates Glutamine. The enzyme is not regenerated in this last step since Asp50 is still protonated. This proton will probably be released into the solution to return the enzyme to its original state.
Chemical components: bimolecular nucleophilic addition, overall product formed, bimolecular nucleophilic substitution, rate-determining step, native state of enzyme is not regenerated, overall reactant used, intermediate formation, proton transfer
References: (PMID:10708854); (PMID:12146952); (PMID:7904828); (PMID:7904829); (PMID:16027359); (PMID:28587465); (PMID:27225077)

Catalytic residues:
- Asp54 (Asp54 in PDB 2bvc chain F, CATH 3.10.20.70): activator, proton acceptor
- Glu227 (Glu227 in PDB 2bvc chain A, CATH 3.30.590.10): metal ligand
- Glu133 (Glu133 in PDB 2bvc chain A, CATH 3.30.590.10): metal ligand
- Glu366 (Glu366 in PDB 2bvc chain A, CATH 3.30.590.10): metal ligand
- His276 (His276 in PDB 2bvc chain A, CATH 3.30.590.10): metal ligand
- Glu135 (Glu135 in PDB 2bvc chain A, CATH 3.30.590.10): metal ligand
- Arg368 (Arg368 in PDB 2bvc chain A, CATH 3.30.590.10): electrostatic stabiliser
- Glu219 (Glu219 in PDB 2bvc chain A, CATH 3.30.590.10): metal ligand
- Arg347 (Arg347 in PDB 2bvc chain A, CATH 3.30.590.10): electrostatic stabiliser

The enzyme is glutamine synthetase (type I) (EC 6.3.1.2), M-CSA entry 537. Reference protein: glnA1 (P9WN39) of Mycobacterium tuberculosis (strain ATCC 25618 / H37Rv).
Glutamine synthetase catalyses the condensation reaction of ammonium and glutamate to form glutamine, using ATP. This is observed in the early stages of infection by Mycobacterium tuberculosis as an extracellular component in the synthesis of poly(L-glutamine-L-glutamate) chains requires for cell wall formation. Therefore this enzyme is an important drug target for halting tuberculosis infection.
